Pathway figure: Microrchidia CW-Type Zinc Finger 2, a Chromatin Modifier in a Spectrum of Peripheral Neuropathies
Paper: Microrchidia CW-Type Zinc Finger 2, a Chromatin Modifier in a Spectrum of Peripheral Neuropathies. Arnaud Jacquier, et al. Front Cell Neurosci. 2022;16:896854. PMC9203694, F6
Automatic matches of the figure's words to Homo sapiens gene names (unchecked): MORC2, ACLY, FAS
Automatic matches of the figure's words to Mus musculus gene names (unchecked): Acly, Acc, Fas, Myc

Caption: Schematic representation of MORC2 as a key regulator of lipogenesis (left side) and glycolysis (right side) pathway. Adipogenic signals increase MORC2 protein levels facilitating the interaction between MORC2 and ACLY in the cytosol, and leading to the activation of ACLY by preventing its dephosphorylation. This activated ACLY is essential for increased fatty acid synthesis. High glucose concentration in the culture medium stimulates the induction of MORC2 expression. Once, MORC2 is induced, it forms a complex with c-myc and gets recruited to LDHA promoter to induce LDHA expression, which in turn facilitates glycolysis.
